DIXDC1 (DIX domain containing 1)
Signalling relations curated in SPIKE. Organism: Homo sapiens.

- Upstream: CREB1 activates (+) DIXDC1 by transcription regulation. CREB1 TF target genes [Sherman 2010, PMID 20864035]
- Downstream: DIXDC1 activates (+) DVL by physical interaction [Liu 2011, PMID 21189423]
- Downstream: DIXDC1 inhibits (-) AXIN1 by physical interaction [Wong 2004, PMID 15262978]
- Downstream: DIXDC1 inhibits (-) MAP3K4 by physical interaction [Wong 2004, PMID 15262978]
- Interacts with: MAP3K4 [PMID 15262978]; NDEL1 (Y2H) [PMID 17043677, 17145710]; DVL2 [PMID 15262978]; DVL1 [PMID 12526749, 15262978]; AXIN1 [PMID 15262978]